Left side:
- (3E,5R)-5-carboxy-2-oxohept-3-enedioate [(2R,3E)-5-oxopent-3-ene-1,2,5-tricarboxylate]: CHEBI:87491; formula C8H5O7, charge -3; SMILES O=C([O-])C[C@H](/C=C/C(=O)C(=O)[O-])C(=O)[O-]
- H(+) [hydron]: CHEBI:15378; formula H, charge 1; SMILES [H+]
Right side:
- (2Z,4Z)-2-hydroxyhepta-2,4-diene-1,7-dioate [(2Z,4Z)-2-hydroxyhepta-2,4-dienedioate]: CHEBI:87504; formula C7H6O5, charge -2; SMILES O=C([O-])C/C=C\C=C(/O)C(=O)[O-]
- CO2 [carbon dioxide]: CHEBI:16526; formula CO2, charge 0; SMILES O=C=O
Reaction SMILES (left to right): O=C([O-])C[C@H](/C=C/C(=O)C(=O)[O-])C(=O)[O-].[H+]>>O=C([O-])C/C=C\C=C(/O)C(=O)[O-].O=C=O
Status: approved, chemically balanced.

Literature: PMID:7026235

These participants make up RHEA:38031: (3E,5R)-5-carboxy-2-oxohept-3-enedioate + H(+) = (2Z,4Z)-2-hydroxyhepta-2,4-diene-1,7-dioate + CO2
Cross-references: MetaCyc CARBOXY-OXOHEPT-ENEDIOATE-DECARBOXY-RXN
Comment: RHEA:38031 part of RHEA:14397 Published in: Johnson, W.H.; Hajipour, G.; Whitman, C.P. Stereochemical studies of 5-(carboxymethyl)-2-hydroxymuconate isomerase and 5-(carboxymethyl)-2-oxo-3-hexene-1,6-dioate decarboxylase from Escherichia coli C: mechanistic and evolutionary implications. J. Am. Chem. Soc. 117, 8719-8726 (1995)
